Caption: CE-TOFMS analysis of intracellular metabolites related to nucleotide and to Gly/Ser/Cys metabolic pathway after 24 h of exposure to acidosis: Bar graphs show the relative intracellular amount of metabolites. The bars correspond to the mean values of the three OS cell lines under neutral and acidic conditions (blue and red, respectively), and to the mean of the two normal Fb cultures under neutral and acidic conditions (green and orange, respectively), mean ± SD. Metabolic pathway maps were first written by VANTED software at HMT, and the copyright has been provided to the authors. A. Purine and pyrimidine metabolic pathways; B. Gly/Ser/Cys and porphyrin metabolic pathways.
Paper: Tumour-specific metabolic adaptation to acidosis is coupled to epigenetic stability in osteosarcoma cells. Tokuhiro Chano, et al. Am J Cancer Res. 2016;6(4):859-875. PMC4859889, Figure 3
Pathway figure: CE-TOFMS analysis of intracellular metabolites related to nucleotide and to Gly/Ser/Cys metabolic pathway after 24 h of exposure to acidosis: Bar graphs show the relative intracellular amount of metabolites
